MNXR178480: RXN0-6418.p

Reaction: beta-D-glucose (MNXM1364060) = aldehydo-D-glucose (MNXM1364062)
Mass and charge balanced.

The same reaction in each source database:
- ModelSEED rxn28742 (RXN0-6418.p): beta-D-Glucose = D-Glucose
